Purine and Pyrimidine Biosynthesis in Escherichia coli UM146
Subsystem of iUMN146_1321, a genome-scale metabolic model of Escherichia coli UM146. It holds 26 reactions and 22 genes.

reaction | equation | compartment | EC | gene rule | PMID
Phosphoribosylaminoimidazole carboxylase (mutase rxn) | 5-amino-1-(5-phospho-D-ribosyl)imidazole-4-carboxylate <=> 5-phosphoribosyl-5-carboxyaminoimidazole | cytosol | 5.4.99.18 | UM146_14745 | -
Aspartate carbamoyltransferase | L-Aspartate + Carbamoyl phosphate => N-Carbamoyl-L-aspartate + H+ + Phosphate | cytosol | 2.1.3.2 | (UM146_21485 and pyrB) or pyrB | -
Dihydroorotase | (S)-Dihydroorotate + H2O <=> N-Carbamoyl-L-aspartate + H+ | cytosol | 3.5.2.3 | UM146_12020 | -
CTP synthase (glutamine) | ATP + L-Glutamine + H2O + UTP => ADP + CTP + L-Glutamate + 2 H+ + Phosphate | cytosol | 6.3.4.2 | pyrG | -
Dihydoorotic acid dehydrogenase (quinone8) | (S)-Dihydroorotate + Ubiquinone-8 => Orotate + Ubiquinol-8 | cytosol | - | UM146_12850 | -
Orotate phosphoribosyltransferase | Orotidine 5'-phosphate + Diphosphate <=> Orotate + 5-Phospho-alpha-D-ribose 1-diphosphate | cytosol | 2.4.2.10 | pyrE | -
Glutamine phosphoribosyldiphosphate amidotransferase | L-Glutamine + H2O + 5-Phospho-alpha-D-ribose 1-diphosphate => L-Glutamate + Diphosphate + 5-Phospho-beta-D-ribosylamine | cytosol | 2.4.2.14 | UM146_05250 | -
Phosphoribosylglycinamide synthase | ATP + Glycine + 5-Phospho-beta-D-ribosylamine <=> ADP + N1-(5-Phospho-D-ribosyl)glycinamide + H+ + Phosphate | cytosol | 6.3.4.13 | UM146_16635 | -
Phosphoribosylglycinamide formyltransferase | 10-Formyltetrahydrofolate + N1-(5-Phospho-D-ribosyl)glycinamide <=> N2-Formyl-N1-(5-phospho-D-ribosyl)glycinamide + H+ + 5,6,7,8-Tetrahydrofolate | cytosol | 2.1.2.2 | purN | -
Phosphoribosylformylglycinamidine synthase | ATP + N2-Formyl-N1-(5-phospho-D-ribosyl)glycinamide + L-Glutamine + H2O => ADP + 2-(Formamido)-N1-(5-phospho-D-ribosyl)acetamidine + L-Glutamate + H+ + Phosphate | cytosol | 6.3.5.3 | UM146_03935 | -
Phosphoribosylaminoimidazole synthase | ATP + 2-(Formamido)-N1-(5-phospho-D-ribosyl)acetamidine => ADP + 5-amino-1-(5-phospho-D-ribosyl)imidazole + 2 H+ + Phosphate | cytosol | 6.3.3.1 | UM146_04230 | -
Phosphoribosylaminoimidazole carboxylase | 5-amino-1-(5-phospho-D-ribosyl)imidazole + ATP + Bicarbonate => 5-phosphoribosyl-5-carboxyaminoimidazole + ADP + H+ + Phosphate | cytosol | 6.3.4.18 | UM146_14750 | -
Phosphoribosylaminoimidazolecarboxamide formyltransferase | 10-Formyltetrahydrofolate + 5-Amino-1-(5-Phospho-D-ribosyl)imidazole-4-carboxamide <=> 5-Formamido-1-(5-phospho-D-ribosyl)imidazole-4-carboxamide + 5,6,7,8-Tetrahydrofolate | cytosol | 2.1.2.3 | purH | -
IMP cyclohydrolase | H2O + IMP <=> 5-Formamido-1-(5-phospho-D-ribosyl)imidazole-4-carboxamide | cytosol | 2.1.2.3, 3.5.4.10 | purH | -
GAR transformylase-T | ATP + Formate + N1-(5-Phospho-D-ribosyl)glycinamide => ADP + N2-Formyl-N1-(5-phospho-D-ribosyl)glycinamide + H+ + Phosphate | cytosol | 2.1.2.- | purT | -
Dihydroorotic acid (menaquinone-8) | (S)-Dihydroorotate + Menaquinone 8 => Menaquinol 8 + Orotate | cytosol | - | UM146_12850 | -
Orotidine-5'-phosphate decarboxylase | H+ + Orotidine 5'-phosphate => CO2 + UMP | cytosol | 4.1.1.23 | UM146_10365 | -
Phosphoribosylaminoimidazolesuccinocarboxamide synthase | 5-amino-1-(5-phospho-D-ribosyl)imidazole-4-carboxylate + L-Aspartate + ATP => (S)-2-[5-Amino-1-(5-phospho-D-ribosyl)imidazole-4-carboxamido]succinate + ADP + H+ + Phosphate | cytosol | 6.3.2.6 | UM146_04285 | -
Adenylosuccinate lyase | (S)-2-[5-Amino-1-(5-phospho-D-ribosyl)imidazole-4-carboxamido]succinate <=> 5-Amino-1-(5-Phospho-D-ribosyl)imidazole-4-carboxamide + Fumarate | cytosol | 4.3.2.2 | UM146_11660 | -
Adenylsuccinate lyase | N6-(1,2-Dicarboxyethyl)-AMP <=> AMP + Fumarate | cytosol | 4.3.2.2 | UM146_11660 | -
Fumarate dependent DHORD | (S)-Dihydroorotate + Fumarate => Orotate + Succinate | cytosol | 1.3.98.1 | - | -
Phosphoribosylaminoimidazolesuccinocarboxamide synthase | 5-amino-1-(5-phospho-D-ribosyl)imidazole-4-carboxylate + L-Aspartate + ATP <=> (S)-2-[5-Amino-1-(5-phospho-D-ribosyl)imidazole-4-carboxamido]succinate + ADP + H+ + Phosphate | cytosol | 6.3.2.6 | UM146_04285 | -
Adenylosuccinate synthase | L-Aspartate + GTP + IMP => N6-(1,2-Dicarboxyethyl)-AMP + GDP + 2 H+ + Phosphate | cytosol | 6.3.4.4 | UM146_21120 | -
GMP reductase | GMP + 2 H+ + NADPH => IMP + NADP+ + Ammonium | cytosol | 1.7.1.7 | UM146_23305 | -
IMP dehydrogenase | H2O + IMP + NAD+ => H+ + NADH + Xanthosine 5'-phosphate | cytosol | 1.1.1.205 | UM146_04180 | -
GMP synthase | ATP + L-Glutamine + H2O + Xanthosine 5'-phosphate => AMP + L-Glutamate + GMP + 2 H+ + Diphosphate | cytosol | 6.3.5.2 | guaA | -